Relations of Homo sapiens TMEM62 in Comparative Toxicogenomics Database, through Pathway Commons
Pathway Commons computed the links between genes from records about chemicals. Many just mean that two genes share a chemical or a treatment in the cited papers.

TMEM62 has its expression controlled by NOG [PMID 27188386].
TMEM62 is affected by (-)-epigallocatechin 3-gallate [PMID 22079256]; Resveratrol [PMID 23557933]; acrylamide [PMID 32763439]; aflatoxin B1 [PMID 27153756, 30157460]; all-trans-retinoic acid [PMID 20488242, 33167477]; atrazine [PMID 22378314]; bisphenol A [PMID 29275510, 31601247]; cytarabine [PMID 21198554]; dorsomorphin [PMID 27188386]; fulvestrant [PMID 31601247]; paracetamol [PMID 22230336]; potassium chromate [PMID 22079256]; temozolomide [PMID 31758290]; valproic acid [PMID 27188386].